The formation of leukotrienes (LTs) through the 5-lipoxygenase pathway of arachidonic acid metabolism, and the effects of LT inhibitors in different contexts
Leukotriene signaling in atherosclerosis and ischemia. Magnus Bäck. Cardiovasc Drugs Ther. ;23(1):41-48. PMC2663527, Fig. 1

The formation of leukotrienes (LTs) through the 5-lipoxygenase pathway of arachidonic acid metabolism, and the effects of LT inhibitors in different contexts. Gray ovals indicate the enzymes involved in LT biosynthesis; Phospholipase A2 (PLA2), 5-lipoxygenase (5-LO) with its activating protein (FLAP), LTA4 hydrolase (LTA4H), and LTC4 synthase (LTC4S). Rectangles indicate the LT receptors. Examples of LT synthesis inhibitors are indicated by black triangles, whereas examples of LT receptor antagonists are indicated by open triangles

Possible Homo sapiens genes, matched automatically to the figure's text: CRP, LTA, LTB
